Ortholog: (S)-dichlorprop dioxygenase (2-oxoglutarate)
KEGG ortholog K21728
Symbol: sdpA
EC: 1.14.11.43

Functional classification
- KEGG Orthology (KO) > Not Included in Pathway or Brite > Unclassified: metabolism > Enzymes with EC numbers
- Enzymes > 1. Oxidoreductases > 1.14  Acting on paired donors, with incorporation or reduction of molecular oxygen > 1.14.11  With 2-oxoglutarate as one donor, and incorporation of one atom of oxygen into each donor > 1.14.11.43  (S)-dichlorprop dioxygenase (2-oxoglutarate)

Cross-references
- COG: COG2175

References
- Westendorf A et al. The two enantiospecific dichlorprop/alpha-ketoglutarate-dioxygenases from Delftia acidovorans MC1--protein and sequence data of RdpA and SdpA. Microbiol Res 157:317-22 (2002) doi:10.1078/0944-5013-00164
